ALA1 (SGD:S000005862)
GO-CAM causal activity model. Organism: Saccharomyces cerevisiae S288C.

Annotated activities:
- ALA1 has alanine-tRNA ligase activity [PMID 7761427]
- ALA1 has no recorded biological process [GO_REF:0000015]
- ALA1 has zinc ion binding [PMID 30358795]
Other statements:
- ALA1 (located in cytoplasm) [PMID 11914276]
- ALA1 (located in cytoplasm) [PMID 14562095]
- ALA1 (located in cytoplasm) [PMID 16556230]
- ALA1 (located in mitochondrion) [PMID 14576278]
- ALA1 (located in mitochondrion) [PMID 16556230]
- ALA1 (located in mitochondrion) [PMID 16823961]
- ALA1 (located in mitochondrion) [PMID 24769239]